Pathway figure: Sex hormones and SREBP selectively regulate expression of Aldh1
Paper: Aldehyde Dehydrogenase 1A1: Friend or Foe to Female Metabolism?. Jennifer M. Petrosino, et al. Nutrients. 2014 Mar;6(3):950-973. PMC3967171, F2
Automatic matches of the figure's words to Homo sapiens gene names (unchecked): ALDH1A3, ALDH1A2, ALDH1A1

Caption: Sex hormones and SREBP selectively regulate expression of Aldh1. ALDH1A1, ALDH1A2, and ALDH1A3 are members of the ALDH1 enzyme family that convert Rald to RA. E2 suppresses Aldh1a2 and Aldh1a3 in adipose tissue. Androgens can stimulate Aldh1a3 expression. Aldh1a3 expression is elevated in the visceral fat of ovariectomized mice. Hypothetical feed-forward pathway for Aldh1a1 regulation in females (green line). SREBP-1c can up-regulate Aldh1a1 and Aldh1a2 in animals fed a high-fat diet. However, in females E2 can suppress Aldh1a2. RA produced by ALDH1A1 can activate the RAR/RXR transcriptional complex, which in turn activates SREBP-1c. C/EBPβ and mucin1 can regulate Aldh1a1 in breast cancer cells. RA production can stimulate adipogenesis through ZFP423 and PPARγ. In multiple myeloma B cell lines, RA suppresses oncogenes (Hoxa10 and Ap1) through ZFP423 and PPARγ activation. Rald suppresses adipogenesis through inhibition of RXR and PPARγ. Rald, retinaldehyde; ALDH1A1, retinaldehyde dehydrogenase 1 family, member A1; ALDH1A2, retinaldehyde dehydrogenase 1 family, member A2; ALDH1A3, retinaldehyde dehydrogenase 1 family, member A3; SREBP-1c, sterol regulatory binding protein 1; C/EBPβ, CCAAT/enhancer-binding protein beta; RA, retinoic acid; ZFP423, zinc finger protein 423; PPARγ, peroxisome proliferator-activated receptor gamma; RXR, retinoid X receptor.
